Possible Homo sapiens genes, matched automatically to the figure's text: RHOC, STAT3, NANOG

Caption: . A sketch diagram showing the probable steps involved in nanog activation by RhoC, mediated through the IL-6 and JAK/STAT3 pathway in head and neck cancer metastasis.
Paper: RhoC Regulates Cancer Stem Cells in Head and Neck Squamous Cell Carcinoma by Overexpressing IL-6 and Phosphorylation of STAT3. Mozaffarul Islam, et al. PLoS One. 2014;9(2):e88527. PMC3922885, F7
Pathway figure: RhoC Regulates Cancer Stem Cells in Head and Neck Squamous Cell Carcinoma by Overexpressing IL-6 and Phosphorylation of STAT3
